Target family: Type VI RTKs: PTK7/CCK4
Class: catalytic receptor

Members:
1. protein tyrosine kinase 7 (inactive): PTK7 (protein tyrosine kinase 7 (inactive))